The ORF3 Protein of Hepititis E Virus (ORF3-HEV) Family (TC 1.A.149)
============================================================

Transporter Classification Database family. Class 1: Channels/Pores; subclass 1.A: α-Type Channels.

The ORF3 Protein of Hepititis E Virus (ORF3-HEV) Family

ORF3 of Hepititis E. Virus is a small multifunctional phosphoprotein involved in virion morphogenesis, egress and counteracting host innate immunity (Yamada et al. 2009, Nagashima et al. 2011, Ding et al. 2017, Gouttenoire et al. 2018). It plays critical roles in the final steps of viral release by interacting with host TSG101, a member of the vacuolar protein-sorting pathway and using other cellular host proteins involved in the vesicle formation pathway (Yamada et al. 2009, Nagashima et al. 2011). It acts as a viroporin and forms ion conductive pores, allowing viral particle release (Ding et al. 2017). It impairs the generation of type I interferon by down-regulating host TLR3 and TLR7 as well as their downstream signaling pathways (He et al. 2016, Lei et al. 2018). It down-regulates the phosphorylation of host IRF3 via the interaction with host SIRP-alpha, thereby inhibiting IFN-I expression (Huang et al. 2016), and interacts with host microtubules (Kannan et al. 2009).

Hepatitis E virus (HEV) egresses from infected hepatocytes as quasienveloped particles containing open reading frame 3 (ORF3) protein (Srivastava et al. 2023). HEV ORF3 (small phosphoprotein) interacts with host proteins to establish a favourable environment for virus replication. It is a functional viroporin that plays an important role during virus release. Evidence suggests that pORF3 plays a pivotal role in inducing Beclin1-mediated autophagy that helps HEV-1 replication as well as its exit from cells. ORF3 interacts with host proteins involved in regulation of transcriptional activity, immune response, cellular and molecular processes, and modulation of autophagy, by interacting with proteins, DAPK1, ATG2B, ATG16L2 and also several histone deacetylases (HDACs). For autophagy induction, ORF3 utilizes the non-canonical NF-κB2 pathway and sequesters p52NF-κB and HDAC2 to upregulate DAPK1 expression, leading to enhanced Beclin1 phosphorylation. By sequestering several HDACs, HEV may prevent histone deacetylation to maintain overall cellular transcription intact to promote cell survival. These findings highlight a novel crosstalk between cell survival pathways participating in ORF3-mediated autophagy (Srivastava et al. 2023).